Receptors in Relation to Plaques and Tangles in Alzheimer’s Disease Pathology
Role of Receptors in Relation to Plaques and Tangles in Alzheimer’s Disease Pathology. Kavita Sharma, et al. Int J Mol Sci. 2021 Dec;22(23):12987. PMC8657621, F5

γ-Aminobutyric acid (GABA) synthesis pathway. GABA is synthesized from glutamate by glutamic acid decarboxylase in GABAergic neurons. It is then packed into the synaptic vesicles by GABA transporter (GAT) and then released into the synapse or synaptic cleft by membrane depolarization. Released GABA binds with GABAA and GABAB receptors resulting in inhibition of the postsynaptic neuron. In astrocytes, GABA is recycled into synaptic vesicles or taken up by mitochondria, where it is metabolized by GABA transaminase (GABA-T) to glutamine for neuronal uptake. The figure was created using tools obtained from BioRender.com.
